CCR4-NOT mRNA deadenylase complex, CNOT6L-CNOT8 variant
Organism: Homo sapiens
Complex Portal accession: CPX-2535
Also called: Carbon catabolite repression 4 (Ccr4)-negative on TATA-less (NOT) complex

Major cellular mRNA deadenylase complex at least in part by removing polyA tails that protect mRNA transcripts from degradation. Involved in the regulation of the cell cycle, chromatin modification, activation and inhibition of transcription initiation, control of transcription elongation, RNA export, nuclear RNA surveillance, and DNA damage repair in the nucleus. The CNOT4 ubiquitin ligase only weakly associates with the complex but is required for optimal deadenylation activity by the full CCR4-NOT complex.

Properties: CNOT1 functions as a modular scaffold to provide binding sites for the CNOT10-CNOT11 module at its N terminus, the CNOT8 catalytic module and CNOT9 in its middle region and the CNOT2 and CNOT3 subunits at the C terminus. N-terminal extensions of CNOT2 and CNOT3 wrap to form a heterodimer and also form an extended interface with CNOT1.

Gene Ontology: poly(A)-specific ribonuclease activity (GO:0004535); CCR4-NOT complex (GO:0030014); nuclear-transcribed mRNA poly(A) tail shortening (GO:0000289)

Components:
CNOT1 (CCR4-NOT transcription complex subunit 1, UniProt A5YKK6)
magnesium(2+) (CHEBI:18420)
divalent metal cation (CHEBI:60240)
CNOT3 (CCR4-NOT transcription complex subunit 3, UniProt O75175)
CNOT4 (CCR4-NOT transcription complex subunit 4, UniProt O95628)
CNOT9 (CCR4-NOT transcription complex subunit 9, UniProt Q92600)
CNOT6L (CCR4-NOT transcription complex subunit 6-like, UniProt Q96LI5)
CNOT12 (CCR4-NOT transcription complex subunit 12, UniProt Q9C0C2)
CNOT10 (CCR4-NOT transcription complex subunit 10, UniProt Q9H9A5)
CNOT2 (CCR4-NOT transcription complex subunit 2, UniProt Q9NZN8)
CNOT8 (CCR4-NOT transcription complex subunit 8, UniProt Q9UFF9)
CNOT11 (CCR4-NOT transcription complex subunit 11, UniProt Q9UKZ1)

EC: 3.1.13.4
Reactome: R-HSA-429896
PDB structures: 4GMJ, 5fu6, 7ax1, 4c0d
Evidence: biological system reconstruction evidence based on inference from background scientific knowledge used in manual assertion (ECO:0005547)
References: PMID 19558367, PMID 24121232, PMID 31320642, PMID 33138308